Effect of antifungal resistance development on the virulence of Candida species
The effect of antifungal resistance development on the virulence of Candida species. Flora Bohner, et al. FEMS Yeast Res. 2022;22(1):foac019. PMC9466593, F1

Effect of antifungal drugs (I), resistance mechanisms against antifungals (II) and the effect of resistance on virulence (III). Azoles inhibit the ergosterol biosynthesis in fungi, which leads to toxic sterol accumulation (I-A). Resistance against azoles can occur via efflux pump overexpression by transportation of drug molecules out of the cell (II-A/1), via ERG3 loss-of-function (LOF) mutation leading to decreased toxic sterol production (II-A/2) or via mutation/overexpression of ERG11 (II-A/3). The effect of overexpression of efflux pumps on the virulence is controversial as it caused increased virulence in C. glabrata and C. parapsilosis fluconazole-resistant strains but led to the reduction of virulence in C. tropicalis and voriconazole-resistant C. parapsilosis strains in mice model (III-A/1). In most of the studies, ERG3 LOF mutation caused decreased virulence in posaconazole-resistant C. parapsilosis and C. albicans strains; however, in some special cases erg3 mutant C. albicans isolates showed increased virulence in mice (III-A/2). Overexpression and point mutation in ERG11 caused decreased virulence in C. auris isolates (III-A/3). Echinocandins block β-glucan synthesis by inhibiting the Fks1p glucan-synthase subunit (I-B). Resistance to echinocandins can occur via point mutations in the FKS1 (II-B/1) or by the accumulation of chitin in the fungal cell wall instead of β-glucan (II-B/2). Both resistance mechanisms against echinocandins caused attenuated virulence in C. parapsilosis and C. albicans in mice, Drosophilamelanogaster, and Galleria mellonella models (III-B/1-2). Polyenes form pores on the plasma membrane on fungal cells as these antifungals couple with ergosterol, which causes cell death (I-C). Resistance to polyenes can occur by LOF mutations in different genes playing role in the ergosterol biosynthetic pathway that leads to accumulation of alternative sterols, which has no toxic effect on the fungal cell membrane (II-C). These alterations in the ergosterol biosynthesis pathway cause attenuated virulence in C. tropicalis and C. albicans, regularly (III-C). Figures were created using images of BioRender and our own graphical elements.

Candidate Homo sapiens genes, from OCR of the figure and alias matching: CDR2, CDR1, ALB
